Pathway: adenosylcobalamin biosynthesis
Organism: Acetivibrio thermocellus (strain ATCC 27405 / DSM 1237 / JCM 9322 / NBRC 103400 / NCIMB 10682 / NRRL B-4536 / VPI 7372) (Clostridium thermocellum)

Class: Cofactor biosynthesis

Sub-pathway: adenosylcobalamin from cob(II)yrinate a,c-diamide
Step 7 of 7: Adenosylcobinamide-GDP ribazoletransferase, gene cobS (Cthe_3152), UniProt A3DK68, EC 2.7.8.26
  alpha-ribazole + adenosylcob(III)inamide-GDP = adenosylcob(III)alamin + GMP + H(+) [RHEA:16049]
  alpha-ribazole 5'-phosphate + adenosylcob(III)inamide-GDP = adenosylcob(III)alamin 5'-phosphate + GMP + H(+) [RHEA:23560]
  Cofactors: Mg(2+)
  Location: Cell membrane; Multi-pass membrane protein
  Function: Joins adenosylcobinamide-GDP and alpha-ribazole to generate adenosylcobalamin (Ado-cobalamin). Also synthesizes adenosylcobalamin 5'-phosphate from adenosylcobinamide-GDP and alpha-ribazole 5'-phosphate.
  Evidence for the pathway: by sequence model
